Drug: Lavoltidine succinate (USAN)
KEGG drug D04680

[Properties]
- Formula: (C19H29N5O2)2. C4H6O4
- Exact mass: 836.4909
- Mol weight: 837.02

[Efficacy]
- Anti-ulcerative, H2 receptor antagonist

[Targets]
- HRH2

[Pathways of the targets]
- Neuroactive ligand-receptor interaction (hsa04080)
- Gastric acid secretion (hsa04971)

[Interactions]
- Drug interaction

[Class]
- Gastrointestinal agent
- DG01975  Agents for peptic ulcer
- DG01481  Histamine receptor H2 antagonist

[Classification]
- Drug groups > Gastrointestinal agent > DG01975  Agents for peptic ulcer > DG01481  Histamine receptor H2 antagonist
- Target-based classification of drugs > G Protein-coupled receptors > Rhodopsin family > Histamine > HRH2

[Cross-references]
- CAS: 86160-82-9
- PubChem: 47206516
- LigandBox: D04680
